heptanoyl-gamma-D-glutamyl-L-meso-diaminopimelyl-D-alanine
Homo sapiens, Comparative Toxicogenomics Database, MeSH C039537

Heptanoyl-gamma-D-glutamyl-L-meso-diaminopimelyl-D-alanine results in increased expression of protein:
- CD40, CD80, CD83, CD86, CXCL8 (PMID 16299289)

Interactions in context:
- [2,3-bis(palmitoyloxy)-2-propyl-N-palmitoyl-cysteinyl-seryl-seryl-asparaginyl-alanine co-treated with heptanoyl-gamma-D-glutamyl-L-meso-diaminopimelyl-D-alanine] results in increased expression of CD40 protein (PMID 16299289)
- [Acetylmuramyl-Alanyl-Isoglutamine co-treated with heptanoyl-gamma-D-glutamyl-L-meso-diaminopimelyl-D-alanine] results in increased expression of CD40 protein (PMID 16299289)
- [heptanoyl-gamma-D-glutamyl-L-meso-diaminopimelyl-D-alanine co-treated with Lipopolysaccharides] results in increased expression of CD40 protein (PMID 16299289)
- [Acetylmuramyl-Alanyl-Isoglutamine co-treated with heptanoyl-gamma-D-glutamyl-L-meso-diaminopimelyl-D-alanine] results in increased expression of CD80 protein (PMID 16299289)
- [heptanoyl-gamma-D-glutamyl-L-meso-diaminopimelyl-D-alanine co-treated with Lipopolysaccharides] results in increased expression of CD80 protein (PMID 16299289)
- [Acetylmuramyl-Alanyl-Isoglutamine co-treated with heptanoyl-gamma-D-glutamyl-L-meso-diaminopimelyl-D-alanine] results in increased expression of CD83 protein (PMID 16299289)
- [heptanoyl-gamma-D-glutamyl-L-meso-diaminopimelyl-D-alanine co-treated with Lipopolysaccharides] results in increased expression of CD83 protein (PMID 16299289)
- [Acetylmuramyl-Alanyl-Isoglutamine co-treated with heptanoyl-gamma-D-glutamyl-L-meso-diaminopimelyl-D-alanine] results in increased expression of CD86 protein (PMID 16299289)
- [heptanoyl-gamma-D-glutamyl-L-meso-diaminopimelyl-D-alanine co-treated with Lipopolysaccharides] results in increased expression of CD86 protein (PMID 16299289)
- [Acetylmuramyl-Alanyl-Isoglutamine co-treated with heptanoyl-gamma-D-glutamyl-L-meso-diaminopimelyl-D-alanine] results in increased expression of CXCL8 protein (PMID 16299289)
- [heptanoyl-gamma-D-glutamyl-L-meso-diaminopimelyl-D-alanine co-treated with Lipid A] results in increased expression of CXCL8 protein (PMID 16299289)
- [heptanoyl-gamma-D-glutamyl-L-meso-diaminopimelyl-D-alanine co-treated with Lipid A] results in increased expression of IFNG mRNA (PMID 16299289)
- [heptanoyl-gamma-D-glutamyl-L-meso-diaminopimelyl-D-alanine co-treated with Lipid A] results in increased expression of IFNG protein (PMID 16299289)
- [heptanoyl-gamma-D-glutamyl-L-meso-diaminopimelyl-D-alanine co-treated with Lipid A] results in increased expression of IL12A mRNA (PMID 16299289)
- [heptanoyl-gamma-D-glutamyl-L-meso-diaminopimelyl-D-alanine co-treated with Lipid A] results in increased expression of [IL12A protein binds to IL12B protein] (PMID 16299289)
- [heptanoyl-gamma-D-glutamyl-L-meso-diaminopimelyl-D-alanine co-treated with Lipopolysaccharides] results in increased expression of [IL12A protein binds to IL12B protein] (PMID 16299289)
- [heptanoyl-gamma-D-glutamyl-L-meso-diaminopimelyl-D-alanine co-treated with Lipid A] results in increased expression of IL12B mRNA (PMID 16299289)
- [heptanoyl-gamma-D-glutamyl-L-meso-diaminopimelyl-D-alanine co-treated with Lipid A] results in increased expression of IL15 mRNA (PMID 16299289)
